Organism: Homo sapiens
Category: Metabolic

Description:
Metabolites of Diclofenac are predicted with biotransformer.

Proteins:
Cytochrome P450 3A4 (CYP3A4, P08684)

Compounds and other labels in the diagram:
Diclofenac; Liver

References:
PMID 35536252

Pathway: Diclofenac Predicted Metabolism Pathway (PW176365)